Curated chemical-gene interactions, Comparative Toxicogenomics Database
Organism: Chlorocebus aethiops

Effects on cell and tissue processes:
- the compound results in decreased viral life cycle, in Vero Cells (PMID 15351731, 17176632)

Compound: chloroquine diphosphate (MeSH C023676)
